Organism: Homo sapiens
Source: DisGeNet, disease

Members (3):
CLCN7, PLEKHM1, TCIRG1

Category: Osteopetrosis, Autosomal Recessive 6